S6K1 signalling
Signed pathway graph from Reactome. Organism: Homo sapiens.
Genes (5): EEF2K, EIF4B, EIF4G1, RPS6, RPS6KB1

ATP activates or gives rise to (+) UniProt:P23588 EIF4B; RPS6; EEF2K; UniProt:Q04637 EIF4G1; ADP
UniProt:Q04637 EIF4G1 activates or gives rise to (+) UniProt:Q04637 EIF4G1; ADP
RPS6KB1 activates or gives rise to (+) RPS6; EEF2K; ADP
EEF2K activates or gives rise to (+) ADP; EEF2K
RPS6 activates or gives rise to (+) ADP; RPS6
UniProt:P23588 EIF4B subunit 2 118 2-118 activates or gives rise to (+) UniProt:P23588 EIF4B; ADP